A human disease entry

## Pathogens
- Sporothrix schenckii

## Drugs
- Amphotericin B

The disease described above: Sporotrichosis
KEGG disease H01499
Category: Fungal infectious disease

Sporotrichosis is an endemic mycosis in tropical and subtropical areas caused by Sporothrix schenckii which is a common saprophyte of soil, decaying wood, hay and sphagnum moss. S. schenckii usually causes a mixed suppurative and granulomatous inflammatory reaction in the dermis and subcutaneous tissue, frequently accompanied by microabscess and fibrosis. The most common symptom is cutaneous disease, which is classified into fixed and lymphocutaneous forms. Osteoarticular, pulmonary, mucosal, disseminated and systemic infections are less common and usually occur in immunosuppressed individuals.

## Classification
- Human diseases in ICD-11 classification > 01 Certain infectious or parasitic diseases > Mycoses > 1F2J  Sporotrichosis
- Genome-based classification of infectious diseases > Fungal infections (mycosis) > Infections caused by ascomycetes

## Cross-references
- ICD-11: 1F2J
- MeSH: D013174
- MedlinePlus: 001338

## References
- Chakrabarti A et al. Global epidemiology of sporotrichosis. Med Mycol 53:3-14 (2015) doi:10.1093/mmy/myu062
- Mahajan VK. Sporotrichosis: an overview and therapeutic options. Dermatol Res Pract 2014:272376 (2014) doi:10.1155/2014/272376
- Vasquez-del-Mercado E et al. Sporotrichosis. Clin Dermatol 30:437-43 (2012) doi:10.1016/j.clindermatol.2011.09.017
